SynGO synapse annotation of P2rx2
Organism: Rattus norvegicus
Type: Gene Ontology causal activity model
Rationale: The paper defines pharmacological finger print to implicate P2Y receptors in modulation of transmitter release. Selected figures independently show subcellular fractionation/western blotting and immunocytochemical staining of isolated synaptosomes. Using commercial antibodies characterized for selective signal upon recombinant expression of cDNA the authors evidence both pre (Figure 5C) and post (6B) synaptic localization.. Experimental description: Materials and methods: Male Wistar (6-8 weeks of age 140-160g; Harlan Iberica, Barcelona, Spain) were used throughout this study.......
Gene products: P2rx2

Annotated activities:
1. activity of P2rx2 [PMID 16000618]
   occurs in: presynaptic active zone membrane (part of hippocampal formation) [PMID 16000618]